Automatic matches of the figure's words to Homo sapiens gene names (unchecked): HIF1A, PDK1, PDPK1, BNIP3

Caption: Figure
Paper: Pharmacological inhibition of sphingolipid synthesis reduces ferroptosis by stimulating the HIF-1 pathway. Yang Liu, et al. iScience. 2022 Jul 15;25(7):104533. PMC9240796, GA1
Pathway figure: Pharmacological inhibition of sphingolipid synthesis reduces ferroptosis by stimulating the HIF-1 pathway
